PABPN1: innate immunity interactions
Curated in InnateDB. Organism: Homo sapiens.

- BMI1 physically associates with PABPN1 (physical association). coimmunoprecipitation, epithelial cell, prostate gland, PMID 24457600